# M35
Type: peptide

Targets:
- GAL1 receptor [Galr1] (antagonist; pKi 9.3-9.5; rat; PMID 9305929, 9722565, 8750821)
- GAL1 receptor [Galr1] (antagonist; pIC50 11.0; rat; PMID 9168941, 9108306)
- GAL1 receptor [GALR1] (antagonist; pKi 8.3-10.9; human; PMID 9808667, 9880084, 15944002)
- GAL1 receptor [GALR1] (antagonist; pIC50 10.4; human; PMID 9168941)
- GAL2 receptor [Galr2] (antagonist; pEC50 7.5; rat; PMID 9305929)
- GAL2 receptor [Galr2] (antagonist; pIC50 8.6-9.4; rat; PMID 9427506, 9108306)
- GAL2 receptor [Galr2] (antagonist; pKi 8.3; mouse; PMID 9832122)
- GAL2 receptor [Galr2] (antagonist; pKi 8.1-9.2; rat; PMID 9305929, 9722565, 9281594, 9832122, 15944002)
- GAL2 receptor [GALR2] (antagonist; pEC50 7.9-9.1; human; PMID 9880084, 9685625)
- GAL2 receptor [GALR2] (antagonist; pKi 8.7-8.7; human; PMID 9880084, 9480833)
- GAL3 receptor [Galr3] (antagonist; pKi 8.1-8.7; rat; PMID 9722565, 9405385, 15944002)
- GAL3 receptor [GALR3] (antagonist; pKi 7.8-7.8; human; PMID 9722565, 9880084)